Curated chemical-gene interactions, Comparative Toxicogenomics Database
Organism: Columbidae

Interactions in context:
- malic acid binds to [ME1 protein binds to the compound binds to NADP] (PMID 7356971)
- [malic acid co-treated with the compound co-treated with NADP] binds to and results in increased activity of ME1 protein (PMID 7356971)
- [malic acid co-treated with the compound co-treated with NADP] inhibits the reaction [Oxalic Acid binds to ME1 protein] (PMID 7356971)
- [malic acid co-treated with the compound] promotes the reaction [NADP binds to ME1 protein] (PMID 7356971)
- [Pyruvic Acid co-treated with the compound] promotes the reaction [NADP binds to ME1 protein] (PMID 7356971)

Compound: manganese chloride (MeSH C025340)
